Hypothalamus development enabled by gpr101 Drer
Organism: Danio rerio
Type: Gene Ontology causal activity model

Activities:
1. activity of gpr101 [mutant phenotype: PMID 33248229]
   is causally upstream of or within regulation of embryonic development [mutant phenotype: PMID 33248229]

2. activity of gpr101 [mutant phenotype: PMID 33248229]
   is causally upstream of or within hypothalamus development [mutant phenotype: PMID 33248229]
Other statements:
- gpr101
- hypothalamus development
- molecular_function
- regulation of embryonic development

Gene products: gpr101